Organism: Rhodopirellula baltica (strain DSM 10527 / NCIMB 13988 / SH1)

Sub-pathway: dUMP from dCTP (dUTP route)
Step 1 of 2: dCTP deaminase, gene dcd (RB3427), UniProt Q7UU94, EC 3.5.4.13
  dCTP + H2O + H(+) = dUTP + NH4(+) [RHEA:22680]
  Function: Catalyzes the deamination of dCTP to dUTP.
  Evidence for the pathway: by sequence model

Pathway: dUMP biosynthesis (pyrimidine metabolism) in Rhodopirellula baltica (strain DSM 10527 / NCIMB 13988 / SH1).
